Relations of Homo sapiens MYLK in PhosphoSitePlus, through Pathway Commons

MYLK controls phosphorylation of MYL12B [PMID 2526655, 2764880, 2966156, 3079756, 3780718, 3839510 and 88 more]; MYL2 [PMID 19764811, 22120626, 25412762]; MYL9 [PMID 2526655, 2764880, 2966156, 3036866, 3079756, 3780718 and 86 more].
MYLK has its phosphorylation controlled by ABL1 [PMID 11113114, 12408982, 20861316, 22461510, 24782546, 25884760]; GSK3B [PMID 11964068, 15310280, 18088087, 19651622, 20886841, 21983960 and 6 more]; MAPK1 [PMID 11964068, 15310280, 18088087, 19413330, 20071362, 21983960 and 5 more]; MAPK14 [PMID 21712546, 21983960, 23312004, 23911959, 24275569, 24719451 and 2 more]; MAPK3 [PMID 11964068, 15310280, 18088087, 19413330, 20071362, 21712546 and 9 more]; PAK1 [PMID 10092231, 10748018, 15310280, 18088087, 24275569, 27251275]; PRKACA [PMID 11964068, 15310280, 19651622, 21983960, 23312004, 23911959 and 3 more]; SIK2 [PMID 23911959, 24275569, 24670416, 27251275, 35278271]; SRC [PMID 11113114, 12408982, 20861316, 24719451].
MYLK has its state changed by MAPK1 [PMID 9128257, 11964068, 14743221, 15310280, 18088087, 19413330 and 7 more]; PAK1 [PMID 156362, 10092231, 10748018, 14627618, 15310280, 18088087 and 2 more].